Receptor: NAALAD2
Organism: Homo sapiens
Protein name: N-acetylated-alpha-linked acidic dipeptidase 2

Ligands in cell-cell communication lists:
1. EFNB1 (Ephrin-B1): listed by Cellinker (via LIANA), NicheNet v2